Organism: Homo sapiens

Regulation collected from pathway and interaction resources:
- Small molecules without a cited paper, each acts on [this gene product]: 2733335 [CancerDrugsDB]
- Binding partners, no direction known: SPINK7 [HINT, HPRD, Lit-BM-17, SPIKE; PMID 12646258, 12970870, 17145710]

Intercellular roles and location: intracellular

Target: MT1H
Identifier: P80294
Protein name: Metallothionein-1H